Increase, Reactive oxygen species leads to Decreased, Nitric Oxide
Key event relationship 3494, AOP-Wiki
Upstream event: Increase, Reactive oxygen species
Downstream event: Decreased, Nitric Oxide

Part of:
- Calcium-mediated neuronal ROS production and energy imbalance (AOP 26)